Type: protein
Organism: Homo sapiens

Targets:
[this protein] up-regulates GNA13 by binding. PMID 10488065
[this protein] up-regulates the activity of GNA14 by binding. PMID 31160049
[this protein] up-regulates GNAI1 by binding. PMID 10488065
[this protein] up-regulates the activity of GNAI1 by binding. PMID 31160049
[this protein] up-regulates the activity of GNAI3 by binding. PMID 31160049
[this protein] up-regulates the activity of GNAL by binding. PMID 31160049
[this protein] up-regulates the activity of GNAO1 by binding. PMID 31160049
[this protein] up-regulates the activity of GNAQ by binding. PMID 31160049
[this protein] up-regulates the activity of GNAS by binding. PMID 31160049
[this protein] up-regulates the activity of GNAZ by binding. PMID 31160049
[this protein] up-regulates the activity of JNK (protein family) by phosphorylation. PMID 42017444
[this protein] up-regulates the activity of MAPK8 by phosphorylation. PMID 42017444

Regulator: S1PR3
Identifier: Q99500
Protein name: Sphingosine 1-phosphate receptor 3